Reaction: H2O + Arg-Gly-Phe <-> Arginine + Gly-Phe (SABIO-RK)

Solanum lycopersicum: leucyl aminopeptidase (EC 3.4.11.1), LAPA1 (Q10712). Source: Specificity of the wound-induced leucine aminopeptidase (LAP-A) of tomato activity on dipeptide and tripeptide substrates (PMID 10672029).
  H2O + Arg-Gly-Phe => Arginine + Gly-Phe; activated by Mn2+; rate law Michaelis-Menten; recombinant; pH 9.2, 37 °C; concentration(Mn2+) 0.005 M, kcat 101.2 s^-1, concentration(Arg-Gly-Phe) 0.0005 to 0.008 M, Vmax 0.001727 ± 0.0001417 mol s^-1 g^-1, Km(Arg-Gly-Phe) 0.0096 ± 0.0012 M